L-valine biosynthesis in Streptococcus thermophilus (strain ATCC BAA-250 / LMG 18311)

Class: Amino-acid biosynthesis

Sub-pathway: L-valine from pyruvate
Step 2 of 4: Ketol-acid reductoisomerase (NADP(+)), gene ilvC (stu1871), UniProt Q5M2F2, EC 1.1.1.86
  (2R)-2,3-dihydroxy-3-methylbutanoate + NADP(+) = (2S)-2-acetolactate + NADPH + H(+) [RHEA:22068]
  (2R,3R)-2,3-dihydroxy-3-methylpentanoate + NADP(+) = (S)-2-ethyl-2-hydroxy-3-oxobutanoate + NADPH + H(+) [RHEA:13493]
  Cofactors: Mg(2+)
  Function: Involved in the biosynthesis of branched-chain amino acids (BCAA). Catalyzes an alkyl-migration followed by a ketol-acid reduction of (S)-2-acetolactate (S2AL) to yield (R)-2,3-dihydroxy-isovalerate. In the isomerase reaction, S2AL is rearranged via a Mg-dependent methyl migration to produce 3-hydroxy-3-methyl-2-ketobutyrate (HMKB). In the reductase reaction, this 2-ketoacid undergoes a metal-dependent reduction by NADPH to yield (R)-2,3-dihydroxy-isovalerate.
  Evidence for the pathway: by sequence model
Step 3 of 4: Dihydroxy-acid dehydratase, gene ilvD (stu1604), UniProt Q5M334, EC 4.2.1.9
  (2R)-2,3-dihydroxy-3-methylbutanoate => 3-methyl-2-oxobutanoate + H2O [RHEA:24809]
  (2R,3R)-2,3-dihydroxy-3-methylpentanoate => (S)-3-methyl-2-oxopentanoate + H2O [RHEA:27694]
  Cofactors: [2Fe-2S] cluster, Mg(2+)
  Function: Functions in the biosynthesis of branched-chain amino acids. Catalyzes the dehydration of (2R,3R)-2,3-dihydroxy-3-methylpentanoate (2,3-dihydroxy-3-methylvalerate) into 2-oxo-3-methylpentanoate (2-oxo-3-methylvalerate) and of (2R)-2,3-dihydroxy-3-methylbutanoate (2,3-dihydroxyisovalerate) into 2-oxo-3-methylbutanoate (2-oxoisovalerate), the penultimate precursor to L-isoleucine and L-valine, respectively.
  Evidence for the pathway: by sequence model
